9-decenoate + ATP + CoA = 9-decenoyl-CoA + AMP + diphosphate
Rhea reaction RHEA:44228

Participants:
- 9-decenoate [dec-9-enoate]: CHEBI:33163; formula C10H17O2, charge -1; SMILES C=CCCCCCCCC(=O)[O-]
- ATP [ATP(4−)]: CHEBI:30616; formula C10H12N5O13P3, charge -4; SMILES Nc1ncnc2c1ncn2[C@@H]1O[C@H](COP(=O)([O-])OP(=O)([O-])OP(=O)([O-])[O-])[C@@H](O)[C@H]1O
- CoA [coenzyme A(4−)]: CHEBI:57287; formula C21H32N7O16P3S, charge -4; SMILES CC(C)(COP(=O)([O-])OP(=O)([O-])OC[C@H]1O[C@@H](n2cnc3c(N)ncnc32)[C@H](O)[C@@H]1OP(=O)([O-])[O-])[C@@H](O)C(=O)NCCC(=O)NCCS
- 9-decenoyl-CoA [9-decenoyl-CoA(4−)]: CHEBI:84214; formula C31H48N7O17P3S, charge -4; SMILES C=CCCCCCCCC(=O)SCCNC(=O)CCNC(=O)[C@H](O)C(C)(C)COP(=O)([O-])OP(=O)([O-])OC[C@H]1O[C@@H](n2cnc3c(N)ncnc32)[C@H](O)[C@@H]1OP(=O)([O-])[O-]
- AMP [adenosine 5'-monophosphate(2−)]: CHEBI:456215; formula C10H12N5O7P, charge -2; SMILES Nc1ncnc2c1ncn2[C@@H]1O[C@H](COP(=O)([O-])[O-])[C@@H](O)[C@H]1O
- diphosphate [diphosphate(3−)]: CHEBI:33019; formula HO7P2, charge -3; SMILES O=P([O-])([O-])OP(=O)([O-])O
Reaction SMILES (left to right): C=CCCCCCCCC(=O)[O-].NC1=NC=NC2=C1N=CN2[C@@H]1O[C@H](COP(=O)([O-])OP(=O)([O-])OP(=O)([O-])[O-])[C@@H](O)[C@H]1O.CC(C)(COP(=O)([O-])OP(=O)([O-])OC[C@H]1O[C@@H](N2C=NC3=C2N=CN=C3N)[C@H](O)[C@@H]1OP(=O)([O-])[O-])[C@@H](O)C(=O)NCCC(=O)NCCS>>C=CCCCCCCCC(=O)SCCNC(=O)CCNC(=O)[C@H](O)C(C)(C)COP(=O)([O-])OP(=O)([O-])OC[C@H]1O[C@@H](N2C=NC3=C2N=CN=C3N)[C@H](O)[C@@H]1OP(=O)([O-])[O-].NC1=NC=NC2=C1N=CN2[C@@H]1O[C@H](COP(=O)([O-])[O-])[C@@H](O)[C@H]1O.O=P([O-])([O-])OP(=O)([O-])O
Status: approved, chemically balanced.
Gene Ontology function: GO:0031956 medium-chain fatty acid-CoA ligase activity
Specific form of: a medium-chain fatty acid + ATP + CoA = a medium-chain fatty acyl-CoA + AMP + diphosphate (RHEA:48340)

Enzymes curated in Swiss-Prot (1 proteins, 1 organisms):
- Mycobacterium tuberculosis (strain ATCC 25618 / H37Rv): fadD6, Medium/long-chain-fatty-acid--CoA ligase FadD6 (O05307; physiological direction left-to-right; experimental; PMID:15984864)

Literature: PMID:15984864
